MNXR171572: reaction in the MetaNetX namespace

Reaction: a 5'-end (N(7)-methyl 5'-triphosphoguanosine)-guanosine in mRNA (MNXM1091133) + S-adenosyl-L-methionine (MNXM1363767) = a 5'-end (N(7)-methyl 5'-triphosphoguanosine)-(2'-O-methyl-guanosine) in mRNA (MNXM1091135) + S-adenosyl-L-homocysteine (MNXM1102167)
Not balanced or not checked.
Compounds:
- a 5'-end (N(7)-methyl 5'-triphosphoguanosine)-guanosine in mRNA (MNXM1091133; rheaG:15683)
- S-adenosyl-L-methionine (MNXM1363767; chebi:59789), C15H23N6O5S, charge 1, SMILES C[S+](CC[C@H]([NH3+])C(=O)[O-])C[C@H]1O[C@@H](N2C=NC3=C2N=CN=C3N)[C@H](O)[C@@H]1O
- a 5'-end (N(7)-methyl 5'-triphosphoguanosine)-(2'-O-methyl-guanosine) in mRNA (MNXM1091135; rheaG:15685)
- S-adenosyl-L-homocysteine (MNXM1102167; chebi:57856), C14H20N6O5S, charge 0, SMILES NC1=NC=NC2=C1N=CN2[C@@H]1O[C@H](CSCC[C@H]([NH3+])C(=O)[O-])[C@@H](O)[C@H]1O

The same reaction in each source database:
- Rhea 60864: a 5'-end (N(7)-methyl 5'-triphosphoguanosine)-guanosine in mRNA + S-adenosyl-L-methionine = a 5'-end (N(7)-methyl 5'-triphosphoguanosine)-(2'-O-methyl-guanosine) in mRNA + S-adenosyl-L-homocysteine + H(+)
